EC 4.2.1.92: hydroperoxide dehydratase

Reaction catalysed:
- (13S)-hydroperoxy-(9Z,11E,15Z)-octadecatrienoate = (9Z,13S,15Z)-12,13-epoxyoctadeca-9,11,15-trienoate + H2O
Other names: allene oxide synthase; AOS; hydroperoxide isomerase
Comments:
- Acts on a number of unsaturated fatty-acid hydroperoxides, forming the corresponding allene oxides.
- The product of the above reaction is unstable and is acted upon by EC 5.3.99.6 to form the cyclopentenone derivative (15Z)-12-oxophyto-10,15-dienoate (OPDA), which is the first cyclic and biologically active metabolite in the jasmonate biosynthesis pathway.
Class: Lyases (EC 4.-.-.-) > Carbon-oxygen lyases (EC 4.2.-.-) > Hydro-lyases (EC 4.2.1.-)
Rhea reactions: (13S)-hydroperoxy-(9Z,11E,15Z)-octadecatrienoate = (9Z,13S,15Z)-12,13-epoxyoctadeca-9,11,15-trienoate + H2O (RHEA:25074)
Cofactors recorded on its proteins: heme b (9), heme (1)
Pathways recorded on its proteins:
- Lipid metabolism; oxylipin biosynthesis (7)

Swiss-Prot proteins (10 in 5 organisms):
- Arabidopsis thaliana (Mouse-ear cress): CYP74A (Q96242)
- Linum usitatissimum (Flax) (Linum humile): CYP74A (P48417)
- Oryza sativa subsp. japonica (Rice): CYP74A1 (Q7Y0C8), CYP74A2 (Q7XYS3), CYP74A3 (Q6Z6L1), CYP74A4 (Q6Z6K9)
- Parthenium argentatum (Guayule rubber plant): CYP74A2 (Q40778)
- Solanum lycopersicum (Tomato) (Lycopersicon esculentum): AOS1 (K4BV52), AOS2 (Q9LLB0), AOS3 (Q8GZP5)
